PDE4DIP: innate immunity interactions
Curated in InnateDB. Organism: Homo sapiens.

RNF2 (RING1B) physically associates with PDE4DIP (physical association). anti bait coimmunoprecipitation, epithelial cell, prostate gland, PMID 24457600